Organism: Homo sapiens
EC: 2.4.1.41
Location: Golgi apparatus membrane; Single-pass type II membrane protein
General function: Involved in polypeptide N-acetylgalactosaminyltransfera
Specific function: Catalyzes the initial reaction in O-linked oligosaccharide biosynthesis, the transfer of an N-acetyl-D-galactosamine residue to a serine or threonine residue on the protein receptor. Displays the same enzyme activity toward Muc1, Muc4.1, and EA2 than GALNT1. Does not appear to be involved in glycosylation of erythropoietin.
Domains: Glycos_transf_2 (PF00535), Ricin_B_lectin (PF00652)

Reactions
UDP-N-acetyl-alpha-D-galactosamine + polypeptide = Uridine 5'-diphosphate + N-acetyl-alpha-D-galactosaminyl-polypeptide (experimental data)
UDP-N-acetyl-D-galactosamine + Protein serine = UDP+Tn antigen (experimental data; R05907)

Pathways
Mucin type O-glycan biosynthesis (map00512); protein glycosylation

Associated metabolites
Calcium; Manganese; Uridine diphosphate-N-acetylgalactosamine; UDP-N-acetyl-alpha-D-galactosamine; Uridine 5'-diphosphate

Gene Ontology
Biological process: post-translational protein modification; O-glycan processing
Cellular component: integral to membrane; Golgi membrane
Molecular function: polypeptide N-acetylgalactosaminyltransferase activity

References
PMID 14702039, PMID 15489334, PMID 12853948, PMID 11925450

Protein: Polypeptide N-acetylgalactosaminyltransferase 11 (gene GALNT11, UniProt Q8NCW6, HMDBP00993, locus 7q36.1); also called GalNAc-T11, Polypeptide GalNAc transferase 11, Protein-UDP acetylgalactosaminyltransferase 11, UDP-GalNAc:polypeptide N-acetylgalactosaminyltransferase 11, pp-GaNTase 11